NLE1: pathway-derived functional interactions
Reactome functional interaction network. Organism: Homo sapiens.

- NLE1 is acted on by [expression control] EP300, FOXA1, GATA2, MYC, NFKB1, POU5F1.